Pathway: 3-deoxy-D-manno-octulosonate biosynthesis
Organism: Burkholderia vietnamiensis (strain G4 / LMG 22486) (Burkholderia cepacia (strain R1808))

Class: Carbohydrate biosynthesis

Sub-pathway: 3-deoxy-D-manno-octulosonate from D-ribulose 5-phosphate
Step 2 of 3: 2-dehydro-3-deoxyphosphooctonate aldolase, gene kdsA (Bcep1808_2187), UniProt A4JFY6, EC 2.5.1.55
  D-arabinose 5-phosphate + phosphoenolpyruvate + H2O = 3-deoxy-alpha-D-manno-2-octulosonate-8-phosphate + phosphate [RHEA:14053]
  Location: Cytoplasm
  Evidence for the pathway: by sequence model
